Quercetin (part 6 of 11)
Rattus norvegicus, Comparative Toxicogenomics Database, MeSH D011794

- Quercetin inhibits the reaction [[Streptozocin co-treated with Dietary Fats] results in increased expression of TNF protein] (PMID 34922902)
- Quercetin inhibits the reaction [Isoproterenol results in increased secretion of TNNI3 protein] (PMID 27527349)
- Quercetin inhibits the reaction [Isoproterenol results in increased secretion of TNNT2 protein] (PMID 25537132)
- Quercetin inhibits the reaction [Oxygen deficiency results in increased expression of TOP2A mRNA] (PMID 26476374)
- Quercetin inhibits the reaction [Oxygen deficiency results in increased expression of TOP2B mRNA] (PMID 26476374)
- Quercetin inhibits the reaction [aluminum lactate results in increased expression of TP53 protein] (PMID 26944603)
- Quercetin inhibits the reaction [Doxorubicin results in increased expression of TP53 protein] (PMID 24902966)
- Quercetin inhibits the reaction [estradiol 3-benzoate results in increased expression of TP53 mRNA] (PMID 24316378)
- Quercetin inhibits the reaction [estradiol 3-benzoate results in increased expression of TP53 protein] (PMID 24316378)
- Quercetin inhibits the reaction [Fenitrothion results in increased expression of TP53 mRNA] (PMID 33439051)
- Quercetin inhibits the reaction [Hydrogen Peroxide results in increased expression of TP53 protein] (PMID 16647178, 27525270)
- Quercetin inhibits the reaction [Levetiracetam results in increased activity of TP53 protein] (PMID 37098359)
- Quercetin inhibits the reaction [[Petroleum results in increased abundance of Volatile Organic Compounds] which results in increased expression of TP53 protein] (PMID 38387710)
- Quercetin inhibits the reaction [Rotenone results in increased expression of TP53 mRNA] (PMID 35337893)
- Quercetin inhibits the reaction [Sodium Fluoride results in increased expression of TP53 mRNA] (PMID 39613240)
- Quercetin inhibits the reaction [[Methylnitrosourea co-treated with Testosterone] results in increased expression of TWIST1 mRNA] (PMID 25164625)
- Quercetin inhibits the reaction [Fructose results in increased expression of TXNIP protein] (PMID 24491314)
- Quercetin inhibits the reaction [Glucose results in increased expression of TXNIP protein] (PMID 23647015)
- Quercetin inhibits the reaction [Streptozocin results in increased expression of TXNIP mRNA] (PMID 23647015)
- Quercetin inhibits the reaction [Streptozocin results in increased expression of TXNIP protein] (PMID 23647015)
- Nitrogen inhibits the reaction [Quercetin results in decreased activity of TXNRD1 protein modified form] (PMID 16618767)
- Quercetin inhibits the reaction [Dietary Fats results in decreased expression of UCP1 mRNA] (PMID 30372826)
- UGT1A7 protein results in increased glucuronidation of Quercetin (PMID 15502008)
- UGT1A8 protein results in increased glucuronidation of Quercetin (PMID 15502008)
- 2-(2-amino-3-methoxyphenyl)-4H-1-benzopyran-4-one inhibits the reaction [Quercetin results in increased expression of VEGFA mRNA] (PMID 26053266)
- 2-(2-amino-3-methoxyphenyl)-4H-1-benzopyran-4-one inhibits the reaction [Quercetin results in increased expression of VEGFA protein] (PMID 26053266)
- 4-(4-fluorophenyl)-2-(4-hydroxyphenyl)-5-(4-pyridyl)imidazole inhibits the reaction [Quercetin results in increased expression of VEGFA mRNA] (PMID 26053266)
- 4-(4-fluorophenyl)-2-(4-hydroxyphenyl)-5-(4-pyridyl)imidazole inhibits the reaction [Quercetin results in increased expression of VEGFA protein] (PMID 26053266)
- Quercetin inhibits the reaction [Dietary Fats results in increased expression of VEGFA mRNA] (PMID 26281317)
- Quercetin inhibits the reaction [Doxorubicin results in increased expression of VIM protein] (PMID 29474904)
- Quercetin inhibits the reaction [[Methylnitrosourea co-treated with Testosterone] results in increased expression of VIM mRNA] (PMID 25164625)
- Quercetin inhibits the reaction [[Methylnitrosourea co-treated with Testosterone] results in increased expression of VIM protein] (PMID 25164625)
- Quercetin inhibits the reaction [Cadmium results in increased expression of XBP1 mRNA] (PMID 35714484)
- Quercetin inhibits the reaction [Cadmium results in increased expression of XBP1 protein] (PMID 35714484)
- Quercetin inhibits the reaction [Ceruletide results in increased expression of XBP1 mRNA alternative form] (PMID 26873426)
- Quercetin inhibits the reaction [Ceruletide results in increased expression of XBP1 protein alternative form] (PMID 26873426)
- Quercetin inhibits the reaction [[Sincalide co-treated with Palmitic Acid] results in increased expression of XBP1 protein alternative form] (PMID 26873426)
- Quercetin inhibits the reaction [Petroleum results in increased activity of XDH protein] (PMID 25046308)
- Quercetin inhibits the reaction [Streptozocin affects the activity of XDH protein] (PMID 23647015)
- Quercetin inhibits the reaction [[Streptozocin affects the activity of XDH protein] which results in increased chemical synthesis of Hydrogen Peroxide] (PMID 23647015)
- Quercetin promotes the reaction [Doxorubicin results in increased expression of YWHAG protein] (PMID 30636491)

Effects on cell and tissue processes:
- Quercetin results in decreased 1-phosphatidylinositol 4-kinase activity, in Bone Marrow (PMID 9381980)
- [Quercetin results in decreased 1-phosphatidylinositol 4-kinase activity] which results in decreased abundance of Inositol 1,4,5-Trisphosphate, in Bone Marrow (PMID 9381980)
- Quercetin inhibits the reaction [Chlorodiphenyl (54% Chlorine) results in decreased acetylcholinesterase activity], in Cerebral Cortex (PMID 21472459)
- Quercetin inhibits the reaction [Diethylhexyl Phthalate results in increased acid phosphatase activity], in Serum (PMID 25882133)
- Quercetin inhibits the reaction [manganese chloride results in decreased acid phosphatase activity], in Testis (PMID 28040552)
- Quercetin inhibits the reaction [Fructose results in decreased activation of protein kinase B activity], in Hypothalamus (PMID 24491314)
- Quercetin inhibits the reaction [Cadmium Chloride results in increased ADP metabolic process], in Lymphocytes (PMID 25064450)
- Quercetin inhibits the reaction [[Cadmium Chloride results in increased ADP metabolic process] which results in increased hydrolysis of Adenosine Diphosphate], in Lymphocytes (PMID 25064450)
- Quercetin inhibits the reaction [Atorvastatin results in decreased aerobic respiration], in Muscle, Skeletal, Mitochondria (PMID 21775390)
- Quercetin inhibits the reaction [Galactose results in increased alditol:NADP+ 1-oxidoreductase activity], in Liver (PMID 17211565)
- Quercetin inhibits the reaction [Galactose results in increased alditol:NADP+ 1-oxidoreductase activity], in Brain (PMID 17211565)
- Quercetin inhibits the reaction [Isoproterenol results in increased aldosterone biosynthetic process], in Plasma (PMID 24117263)
- 2-(2-amino-3-methoxyphenyl)-4H-1-benzopyran-4-one inhibits the reaction [Quercetin results in increased alkaline phosphatase activity], in Mesenchymal Stem Cells, Cells, Cultured (PMID 26136938)
- [pyrazolanthrone co-treated with SB 203580 co-treated with 2-(2-amino-3-methoxyphenyl)-4H-1-benzopyran-4-one] inhibits the reaction [Quercetin results in increased alkaline phosphatase activity], in Mesenchymal Stem Cells, Cells, Cultured (PMID 26136938)
- pyrazolanthrone inhibits the reaction [Quercetin results in increased alkaline phosphatase activity], in Mesenchymal Stem Cells, Cells, Cultured (PMID 26136938)
- [Quercetin co-treated with Vitamin E] inhibits the reaction [Cyclosporine results in increased alkaline phosphatase activity], in Serum (PMID 17927767)
- Quercetin inhibits the reaction [Acetaminophen results in decreased alkaline phosphatase activity], in Liver (PMID 20804811)
- Quercetin inhibits the reaction [Acetaminophen results in increased alkaline phosphatase activity], in Plasma (PMID 20804811)
- Quercetin inhibits the reaction [Cadmium Chloride results in increased alkaline phosphatase activity], in Testis (PMID 22356231)
- Quercetin inhibits the reaction [Cyclophosphamide results in increased alkaline phosphatase activity], in Serum (PMID 34748891)
- Quercetin inhibits the reaction [Cyclosporine results in increased alkaline phosphatase activity], in Serum (PMID 17927767)
- Quercetin inhibits the reaction [[Dietary Carbohydrates co-treated with Dietary Fats] results in increased alkaline phosphatase activity], in Plasma (PMID 22535755)
- Quercetin inhibits the reaction [Doxorubicin results in decreased alkaline phosphatase activity], in Serum (PMID 32810592)
- Quercetin inhibits the reaction [manganese chloride results in decreased alkaline phosphatase activity], in Testis (PMID 28040552)
- Quercetin inhibits the reaction [Vincristine results in increased alkaline phosphatase activity], in Serum (PMID 36808657)
- Quercetin results in decreased alkaline phosphatase activity, in Plasma (PMID 22535755)
- Quercetin results in increased alkaline phosphatase activity, in Mesenchymal Stem Cells, Cells, Cultured (PMID 26136938)
- SB 203580 inhibits the reaction [Quercetin results in increased alkaline phosphatase activity], in Mesenchymal Stem Cells, Cells, Cultured (PMID 26136938)
- Quercetin inhibits the reaction [VEGFA protein results in increased angiogenesis], in Aorta (PMID 23094058)
- Quercetin inhibits the reaction [Cyclophosphamide results in decreased antioxidant activity], in Serum (PMID 37419146)
- Quercetin results in increased antioxidant activity, in Myocytes, Cardiac (PMID 30636491)
- [Quercetin results in increased antioxidant activity] inhibits the reaction [Doxorubicin results in increased response to oxidative stress], in Myocytes, Cardiac (PMID 30636491)
- [Chitosan analog co-treated with Quercetin] inhibits the reaction [ochratoxin A results in increased apoptotic chromosome condensation], in Kidney Tubules, Epithelial Cells (PMID 27923682)
- Quercetin inhibits the reaction [aluminum lactate results in increased apoptotic chromosome condensation], in Hippocampus (PMID 26944603)
- Quercetin inhibits the reaction [Diethylhexyl Phthalate results in increased apoptotic chromosome condensation], in Seminiferous Tubules, Spermatogonia (PMID 25882133)
- Quercetin inhibits the reaction [Diethylhexyl Phthalate results in increased apoptotic chromosome condensation], in Spermatids (PMID 25882133)
- Quercetin inhibits the reaction [Methotrexate results in increased apoptotic chromosome condensation], in Hepatocytes (PMID 39988050)
- Quercetin inhibits the reaction [[Streptozocin co-treated with Dietary Fats] affects apoptotic chromosome condensation], in Kidney (PMID 34922902)
- Quercetin inhibits the reaction [Vincristine results in increased apoptotic chromosome condensation], in Hepatocytes (PMID 36808657)
- [Chitosan analog co-treated with Quercetin] inhibits the reaction [ochratoxin A results in increased apoptotic DNA fragmentation], in Kidney (PMID 27923682)
- Quercetin inhibits the reaction [Glucose results in increased apoptotic DNA fragmentation], in PC12 Cells (PMID 22524206)
- Quercetin inhibits the reaction [Hydrogen Peroxide results in increased apoptotic DNA fragmentation], in Brain, Cell Line, Tumor (PMID 16647178)
- Quercetin inhibits the reaction [Hydrogen Peroxide results in increased apoptotic DNA fragmentation], in Myoblasts, Cardiac, Cell Line (PMID 14505808)
- Quercetin inhibits the reaction [Vitamin K 3 results in increased apoptotic DNA fragmentation], in Myoblasts, Cardiac, Cell Line (PMID 14505808)
- Quercetin inhibits the reaction [zinc chloride results in increased apoptotic DNA fragmentation], in Myoblasts, Cardiac, Cell Line (PMID 14505808)
- [Carbon Tetrachloride co-treated with Quercetin] results in increased apoptotic process, in Hepatic Stellate Cells (PMID 22989100)
- NGF protein inhibits the reaction [[Quercetin co-treated with Oxygen deficiency] results in increased apoptotic process], in Pulmonary Artery, Myocytes, Smooth Muscle (PMID 26476374)
- [Quercetin co-treated with Oxygen deficiency] results in increased apoptotic process, in Pulmonary Artery, Myocytes, Smooth Muscle (PMID 26476374)
- Quercetin inhibits the reaction [cadmium acetate results in increased apoptotic process], in Kidney Tubules, Proximal, Cells, Cultured (PMID 23534466)
- Quercetin inhibits the reaction [Cadmium results in increased apoptotic process], in Hepatocytes (PMID 35714484)
- Quercetin inhibits the reaction [Cadmium results in increased apoptotic process], in Kidney (PMID 36052148)
- Quercetin inhibits the reaction [[Dithionite co-treated with Glucose deficiency] results in increased apoptotic process], in Cerebral Cortex, Oligodendroglia, Cells, Cultured (PMID 21803128)
- Quercetin inhibits the reaction [Doxorubicin results in increased apoptotic process], in Myocytes, Cardiac (PMID 30636491)
- Quercetin inhibits the reaction [Glucose results in increased apoptotic process], in PC12 Cells (PMID 22524206)
- Quercetin inhibits the reaction [Hydrogen Peroxide results in increased apoptotic process], in Heart, Cell Line (PMID 27525270)
- Quercetin inhibits the reaction [Rotenone results in increased apoptotic process], in Brain, Substantia Nigra (PMID 23357119)
- Quercetin inhibits the reaction [Tacrolimus inhibits the reaction [Hydrogen Peroxide results in increased apoptotic process]], in PC12 Cells (PMID 12642403)
- Quercetin inhibits the reaction [triptolide results in increased apoptotic process], in Leydig Cells (PMID 26277538)
- Quercetin inhibits the reaction [V 10367 inhibits the reaction [Hydrogen Peroxide results in increased apoptotic process]], in PC12 Cells (PMID 12642403)
- Quercetin results in increased apoptotic process, in Pulmonary Artery, Myocytes, Smooth Muscle, Cells, Cultured (PMID 25460361)
- YWHAG protein promotes the reaction [Quercetin inhibits the reaction [Doxorubicin results in increased apoptotic process]], in Myocytes, Cardiac (PMID 30636491)
- Quercetin analog results in decreased ATP biosynthetic process, in Neuroglia, Cell Line, Tumor (PMID 22275840)
- Quercetin inhibits the reaction [cholecystokinin 8 results in decreased ATP biosynthetic process], in Pancreas, Acinar Cells, Cells, Cultured (PMID 24593786)
- Quercetin inhibits the reaction [Chlorodiphenyl (54% Chlorine) results in decreased ATP hydrolysis activity], in Cerebral Cortex (PMID 21472459)
- Quercetin inhibits the reaction [Cadmium Chloride results in increased ATP metabolic process], in Lymphocytes (PMID 25064450)
- Quercetin inhibits the reaction [[Cadmium Chloride results in increased ATP metabolic process] which results in increased hydrolysis of Adenosine Triphosphate], in Lymphocytes (PMID 25064450)
- crocin promotes the reaction [Quercetin inhibits the reaction [[[Streptozocin co-treated with Dietary Fats] affects autophagy] which results in decreased expression of ATG5 protein]], in Liver (PMID 33021114)
- crocin promotes the reaction [Quercetin inhibits the reaction [[[Streptozocin co-treated with Dietary Fats] affects autophagy] which results in decreased expression of BECN1 protein]], in Liver (PMID 33021114)
- crocin promotes the reaction [Quercetin inhibits the reaction [[[Streptozocin co-treated with Dietary Fats] affects autophagy] which results in decreased expression of SQSTM1 protein]], in Kidney (PMID 33021114)
- crocin promotes the reaction [Quercetin inhibits the reaction [[[Streptozocin co-treated with Dietary Fats] affects autophagy] which results in decreased lipidation of MAP1LC3B protein]], in Liver (PMID 33021114)
- crocin promotes the reaction [Quercetin inhibits the reaction [[[Streptozocin co-treated with Dietary Fats] affects autophagy] which results in decreased phosphorylation of PRKAB1 protein]], in Liver (PMID 33021114)
- crocin promotes the reaction [Quercetin inhibits the reaction [[[Streptozocin co-treated with Dietary Fats] affects autophagy] which results in increased expression of ATG5 protein]], in Kidney (PMID 33021114)
- crocin promotes the reaction [Quercetin inhibits the reaction [[[Streptozocin co-treated with Dietary Fats] affects autophagy] which results in increased expression of BECN1 protein]], in Kidney (PMID 33021114)
- crocin promotes the reaction [Quercetin inhibits the reaction [[[Streptozocin co-treated with Dietary Fats] affects autophagy] which results in increased expression of SQSTM1 protein]], in Liver (PMID 33021114)
- crocin promotes the reaction [Quercetin inhibits the reaction [[[Streptozocin co-treated with Dietary Fats] affects autophagy] which results in increased phosphorylation of PRKAB1 protein]], in Kidney (PMID 33021114)
- [Quercetin co-treated with crocin] inhibits the reaction [[[Streptozocin co-treated with Dietary Fats] affects autophagy] which results in increased lipidation of MAP1LC3B protein], in Kidney (PMID 33021114)
- Quercetin inhibits the reaction [[[Streptozocin co-treated with Dietary Fats] affects autophagy] which results in decreased expression of ATG5 protein], in Liver (PMID 33021114)
- Quercetin inhibits the reaction [[[Streptozocin co-treated with Dietary Fats] affects autophagy] which results in decreased expression of BECN1 protein], in Liver (PMID 33021114)
- Quercetin inhibits the reaction [[[Streptozocin co-treated with Dietary Fats] affects autophagy] which results in decreased expression of SQSTM1 protein], in Kidney (PMID 33021114)
- Quercetin inhibits the reaction [[[Streptozocin co-treated with Dietary Fats] affects autophagy] which results in decreased lipidation of MAP1LC3B protein], in Liver (PMID 33021114)
- Quercetin inhibits the reaction [[[Streptozocin co-treated with Dietary Fats] affects autophagy] which results in decreased phosphorylation of PRKAB1 protein], in Liver (PMID 33021114)
- Quercetin inhibits the reaction [[[Streptozocin co-treated with Dietary Fats] affects autophagy] which results in increased expression of ATG5 protein], in Kidney (PMID 33021114)
- Quercetin inhibits the reaction [[[Streptozocin co-treated with Dietary Fats] affects autophagy] which results in increased expression of BECN1 protein], in Kidney (PMID 33021114)
- Quercetin inhibits the reaction [[[Streptozocin co-treated with Dietary Fats] affects autophagy] which results in increased expression of SQSTM1 protein], in Liver (PMID 33021114)
- Quercetin inhibits the reaction [[[Streptozocin co-treated with Dietary Fats] affects autophagy] which results in increased phosphorylation of PRKAB1 protein], in Kidney (PMID 33021114)
- Quercetin promotes the reaction [crocin inhibits the reaction [[[Streptozocin co-treated with Dietary Fats] affects autophagy] which results in decreased expression of BECN1 protein]], in Liver (PMID 33021114)
- Quercetin promotes the reaction [crocin inhibits the reaction [[[Streptozocin co-treated with Dietary Fats] affects autophagy] which results in decreased expression of SQSTM1 protein]], in Kidney (PMID 33021114)
- Quercetin promotes the reaction [crocin inhibits the reaction [[[Streptozocin co-treated with Dietary Fats] affects autophagy] which results in decreased lipidation of MAP1LC3B protein]], in Liver (PMID 33021114)
- Quercetin promotes the reaction [crocin inhibits the reaction [[[Streptozocin co-treated with Dietary Fats] affects autophagy] which results in decreased phosphorylation of PRKAB1 protein]], in Liver (PMID 33021114)
- Quercetin promotes the reaction [crocin inhibits the reaction [[[Streptozocin co-treated with Dietary Fats] affects autophagy] which results in increased expression of ATG5 protein]], in Kidney (PMID 33021114)
- Quercetin promotes the reaction [crocin inhibits the reaction [[[Streptozocin co-treated with Dietary Fats] affects autophagy] which results in increased expression of BECN1 protein]], in Kidney (PMID 33021114)
- Quercetin promotes the reaction [crocin inhibits the reaction [[[Streptozocin co-treated with Dietary Fats] affects autophagy] which results in increased phosphorylation of PRKAB1 protein]], in Kidney (PMID 33021114)
- Butyric Acid promotes the reaction [Quercetin results in increased beta-galactosidase activity], in Neuroglia, Cell Line, Tumor (PMID 25070040)
- Quercetin results in increased beta-galactosidase activity, in Neuroglia, Cell Line, Tumor (PMID 25070040)
- Quercetin inhibits the reaction [Hydrogen Peroxide inhibits the reaction [[beta-glycerophosphoric acid co-treated with Ascorbic Acid co-treated with Dexamethasone] results in increased bone mineralization]], in Fetus, Skull, Cells, Cultured (PMID 27028516)
- Quercetin inhibits the reaction [Fenitrothion affects brain development], in Fetus, Cerebral Cortex (PMID 32034696)
- Nifedipine inhibits the reaction [Quercetin affects calcium ion homeostasis], in Pancreas, Cell Line (PMID 23530660)
- Quercetin affects calcium ion homeostasis, in Pancreas, Cell Line (PMID 23530660)
- Quercetin affects calcium ion homeostasis, in Pancreas, Islets of Langerhans, Cells, Cultured (PMID 23530660)
- [Quercetin co-treated with 3-Pyridinecarboxylic acid, 1,4-dihydro-2,6-dimethyl-5-nitro-4-(2-(trifluoromethyl)phenyl)-, Methyl ester] affects calcium ion homeostasis, in Pancreas, Cell Line (PMID 23530660)
- [Thapsigargin co-treated with Quercetin] affects calcium ion homeostasis, in Pancreas, Cell Line (PMID 23530660)
- Quercetin results in increased calcium ion transport into cytosol, in Pancreas, Cell Line (PMID 23530660)
- Quercetin inhibits the reaction [Fructose results in decreased carnitine biosynthetic process], in Kidney (PMID 22426011)
- Quercetin inhibits the reaction [Fructose results in decreased carnitine biosynthetic process], in Serum (PMID 22426011)
- Quercetin inhibits the reaction [[Cadmium results in decreased catalase activity] which results in decreased activity of CAT protein], in Liver (PMID 35714484)
- Quercetin inhibits the reaction [[Sodium Fluoride results in decreased catalase activity] which results in decreased activity of CAT protein], in Prefrontal Cortex (PMID 39613240)
- NGF protein affects the reaction [Quercetin affects the reaction [Oxygen deficiency affects cell cycle checkpoint signaling]], in Pulmonary Artery, Myocytes, Smooth Muscle (PMID 26476374)
- Quercetin affects the reaction [Oxygen deficiency affects cell cycle checkpoint signaling], in Pulmonary Artery, Myocytes, Smooth Muscle (PMID 26476374)
- cobaltiprotoporphyrin inhibits the reaction [Quercetin inhibits the reaction [Hydrogen Peroxide results in increased cell death]], in Brain, Cell Line, Tumor (PMID 16647178)
- Quercetin affects cell death, in Cerebellum, Neurons, Cells, Cultured (PMID 20554019)
- [Quercetin co-treated with Hydrogen Peroxide] affects cell death, in Cerebellum, Neurons, Cells, Cultured (PMID 20554019)
- [Quercetin co-treated with Polylactic Acid-Polyglycolic Acid Copolymer] inhibits the reaction [Ethanol results in increased cell death], in Stomach, Epithelial Cells (PMID 22257724)
- [Quercetin co-treated with Tretinoin] results in increased cell death, in Myoblasts, Cardiac, Cell Line (PMID 25203460)
- Quercetin inhibits the reaction [[Hydrogen Peroxide co-treated with Tretinoin] results in increased cell death], in Myoblasts, Cardiac, Cell Line (PMID 25203460)
- Quercetin inhibits the reaction [Hydrogen Peroxide results in increased cell death], in Brain, Cell Line, Tumor (PMID 16647178)
- Quercetin inhibits the reaction [oxybenzone results in increased cell death], in Thymocytes, Cells, Cultured (PMID 30391638)
- Quercetin results in increased cell death, in Lung, Cell Line, Tumor (PMID 16618767)
- [Quercetin results in increased cell death] which affects thioredoxin-disulfide reductase activity, in Lung, Cell Line, Tumor (PMID 16618767)
- tin protoporphyrin IX inhibits the reaction [Quercetin inhibits the reaction [Hydrogen Peroxide results in increased cell death]], in Brain, Cell Line, Tumor (PMID 16647178)
- zinc protoporphyrin inhibits the reaction [Quercetin inhibits the reaction [Hydrogen Peroxide results in increased cell death]], in Brain, Cell Line, Tumor (PMID 16647178)
- 2-(2-amino-3-methoxyphenyl)-4H-1-benzopyran-4-one inhibits the reaction [Quercetin inhibits the reaction [Hydrogen Peroxide results in decreased cell population proliferation]], in Myoblasts, Cardiac, Cell Line (PMID 17045724)
- 2-(4-morpholinyl)-8-phenyl-4H-1-benzopyran-4-one inhibits the reaction [Quercetin inhibits the reaction [Hydrogen Peroxide results in decreased cell population proliferation]], in Myoblasts, Cardiac, Cell Line (PMID 17045724)
- Butyric Acid promotes the reaction [Quercetin results in decreased cell population proliferation], in Neuroglia, Cell Line, Tumor (PMID 25070040)
- NGF protein inhibits the reaction [Quercetin inhibits the reaction [Oxygen deficiency results in increased cell population proliferation]], in Pulmonary Artery, Myocytes, Smooth Muscle (PMID 26476374)
- [Quercetin co-treated with Tretinoin] results in decreased cell population proliferation, in Myoblasts, Cardiac, Cell Line (PMID 25203460)
- Quercetin inhibits the reaction [Atrazine results in decreased cell population proliferation], in Sertoli Cells, Cells, Cultured (PMID 22372587)
- Quercetin inhibits the reaction [cadmium acetate results in decreased cell population proliferation], in Kidney Tubules, Proximal, Cells, Cultured (PMID 23534466)
- Quercetin inhibits the reaction [Fructose results in increased cell population proliferation], in Pancreas, Insulin-Secreting Cells, Cell Line (PMID 23533474)
- Quercetin inhibits the reaction [[Hydrogen Peroxide co-treated with Tretinoin] results in decreased cell population proliferation], in Myoblasts, Cardiac, Cell Line (PMID 25203460)
- Quercetin inhibits the reaction [Hydrogen Peroxide results in decreased cell population proliferation], in Myoblasts, Cardiac, Cell Line (PMID 14505808, 17045724)
- Quercetin inhibits the reaction [Hydrogen Peroxide results in decreased cell population proliferation], in Heart, Cell Line (PMID 27525270)
- Quercetin inhibits the reaction [lipopolysaccharide, Escherichia coli O111 B4 results in increased cell population proliferation], in Prefrontal Cortex, Astrocytes (PMID 38246289)
- Quercetin inhibits the reaction [lipopolysaccharide, Escherichia coli O111 B4 results in increased cell population proliferation], in CA1 Region, Hippocampal, Astrocytes (PMID 38246289)
- Quercetin inhibits the reaction [Oxygen deficiency results in increased cell population proliferation], in Pulmonary Artery, Myocytes, Smooth Muscle (PMID 26476374)
- Quercetin inhibits the reaction [PRL protein results in increased cell population proliferation], in Lymph Nodes, Cell Line, Tumor (PMID 3097147)
- Quercetin inhibits the reaction [Sodium Fluoride results in decreased cell population proliferation], in Prefrontal Cortex (PMID 39613240)
- Quercetin inhibits the reaction [Tetradecanoylphorbol Acetate results in increased cell population proliferation], in Lymph Nodes, Cell Line, Tumor (PMID 3097147)
- Quercetin inhibits the reaction [Vitamin K 3 results in decreased cell population proliferation], in Myoblasts, Cardiac, Cell Line (PMID 14505808)
- Quercetin inhibits the reaction [zinc chloride results in decreased cell population proliferation], in Myoblasts, Cardiac, Cell Line (PMID 14505808)
- Quercetin results in decreased cell population proliferation, in Liver, Cell Line, Tumor (PMID 9381980)
- Quercetin results in decreased cell population proliferation, in Breast, Cell Line, Tumor (PMID 21362404)
- Quercetin results in decreased cell population proliferation, in Neuroglia, Cell Line, Tumor (PMID 25070040)
- Quercetin results in decreased cell population proliferation, in Pulmonary Artery, Myocytes, Smooth Muscle, Cells, Cultured (PMID 25460361)
- Quercetin results in increased cell population proliferation, in Mesenchymal Stem Cells, Cells, Cultured (PMID 26136938)
- ID2 protein inhibits the reaction [Quercetin inhibits the reaction [erastin results in decreased cell redox homeostasis]], in Oligodendrocyte Precursor Cells (PMID 37230155)
